Pathway figure: Structures of the PNQ polyketides analyzed in this study and a simplified representation of their biosynthetic origin, starting from the polyketide chain synthesized by a minimal polyketide synthase
Paper: Effective Antibiofilm Polyketides against Staphylococcus aureus from the Pyranonaphthoquinone Biosynthetic Pathways of Streptomyces Species. Terhi Oja, et al. Antimicrob Agents Chemother. 2015 Oct;59(10):6046-6052. PMC4576117, FIG 1

Caption: Structures of the PNQ polyketides analyzed in this study and a simplified representation of their biosynthetic origin, starting from the polyketide chain synthesized by a minimal polyketide synthase. The numbering of the atoms of the aglycone unit is shown for prealnumycin, and the positions C-6 and C-8 are marked for all tested compounds. R = CH3 on the kalafungin/medermycin and granaticin pathways, and R = CH2CH2CH3 on the alnumycin pathway.
